Organism: Homo sapiens
Location: Secreted
General function: Involved in cysteine-type endopeptidase inhibitor activity
Specific function: The physiological function is not yet known. It binds heme, dyes and divalent metal ions. It can inhibit rosette formation and is known to interact with heparin, thrombospondin, and the lysine-binding site of plasminogen. On the basis of its homology with HMW kininogen, the His-rich region of this protein may mediate the contact activation phase of intrinsic blood coagulation cascade
Domains: Cystatin (PF00031)

Associated metabolites:
Heme

Gene Ontology:
Function: enzyme inhibitor activity; enzyme regulator activity; peptidase inhibitor activity; endopeptidase inhibitor activity; cysteine-type endopeptidase inhibitor activity

References:
PMID 19159218, PMID 15489334, PMID 16335952, PMID 3011081, PMID 8188234, PMID 1459097, PMID 9414276, PMID 11057869

Protein: Histidine-rich glycoprotein (gene HRG, UniProt P04196, HMDBP02730, locus 3q27); also called HPRG, Histidine-proline-rich glycoprotein